Candidate Homo sapiens genes, from OCR of the figure and alias matching: PTEN, MIR638, MIR2861, MIR4259, MIR1303, MIR1914, MIR3184, MIR636, MIR675, MIR1915, MIR4292, PML, TSC2, TSC1, LAMP2, SNAR-E, ATG13, MIR611, NBR1, SQSTM1, MIR567, ATG12, ATG16L1, ATG5, ATG3, ATG7, ATG10
Candidate Mus musculus genes, from OCR of the figure and alias matching: Pten, Mir2861, Pml, Tsc2, Tsc1, Lamp2, Mtor, Rab7, Atg13, Nbr1, Sqstm1, Apk, Atg12, Atg16l1, Atg5, Atg3, Atg7, Atg10

Caption: Roles of miRNAs in modulating the autophagy process in human breast cancer. MiR-486-5p is said to downregulate PTEN and this activates PI3K/Akt signaling pathway to inhibit autophagy activity []. An in vitro study reported eighteen miRNAs were involved in downregulating the signaling hub which covers ULK1 and these miRNA include miR-30c-1, miR-149, miR-611, miR-615-5p, miR-659, miR-636, miR-638, miR-659, miR-675, miR-1303, miR-1308, miR-1908, miR-1914, miR-1915, miR-2861, miR-3184, miR-4292 and miR-4259 []. This group of miRNAs was also found to downregulate the signalling hub which involves Beclin-1 by inhibiting the MAPK/JNK1 signalling pathway []. Another five miRNAs were reported to inhibit the ULK kinase complex and these include miR-20a and miR-20b [], miR-25 [], miR-489 [] and miR-1275 []. On the other hand, Beclin-1 expression was found to be negatively correlated to the expression of miR-20a [], miR-21 [] and miR-221 []. MiR-20a could also suppress ATG16L1 expression [] while miR-567 and miR-638 could negatively regulate ATG5 expression [, ]. Overexpression of miR-101 was linked to ATG4 downregulation [] whereas upregulation of miR-1275 was related to ATG7 suppression [], and both ATG4 and ATG7 are important in the LC3-II production []. Other miRNAs which were involved in suppressing cellular LC3-II production include miR-21 [], miR-27a [] and miR-96-5p [] while miR-638 was found to be involved in promoting LC3-II production []. Four miRNAs were reported to be involved in suppressing SQSTM1/p62 expression and these miRNAs include miR-20a [], miR-27a [], miR-96-5p [] and miR-638 []
Paper: Regulation of autophagy by microRNAs in human breast cancer. Zhi Xiong Chong, et al. J Biomed Sci. 2021;28:21. PMC7992789, F3
Pathway figure: Roles of miRNAs in modulating the autophagy process in human breast cancer
